Pyrimidine Deoxyribonucleotide De Novo Biosynthesis (MetaCyc pathway class)

ModelSEED biochemistry holds 36 reactions in this class.

Broader classes: Pyrimidine Nucleotide De Novo Biosynthesis; 2'-Deoxyribonucleotide Biosynthesis; Pyrimidine Nucleotide Biosynthesis; Nucleoside and Nucleotide Biosynthesis

Pathways whose reactions all fall in this class (9):
- pyrimidine deoxyribonucleotides de novo biosynthesis I (10 reactions)
- pyrimidine deoxyribonucleotides de novo biosynthesis II (10 reactions)
- pyrimidine deoxyribonucleotides de novo biosynthesis III (10 reactions)
- pyrimidine deoxyribonucleotides de novo biosynthesis IV (8 reactions)
- superpathway of pyrimidine deoxyribonucleotides de novo biosynthesis (25 reactions)
- superpathway of pyrimidine deoxyribonucleotides de novo biosynthesis (E. coli) (18 reactions)
- superpathway of pyrimidine ribonucleotides de novo biosynthesis (15 reactions)
- UMP biosynthesis I (12 reactions)
- UTP and CTP de novo biosynthesis (3 reactions)